Left side:
- N-hexadecanoyl-1-(9Z-octadecenoyl)-sn-glycero-3-phosphoethanolamine [N-palmitoyl-1-oleoyl-sn-glycero-3-phosphoethanolamine(1−)]: CHEBI:85217; formula C39H75NO8P, charge -1; SMILES CCCCCCCC/C=C\CCCCCCCC(=O)OC[C@@H](O)COP(=O)([O-])OCCNC(=O)CCCCCCCCCCCCCCC
- H2O [water]: CHEBI:15377; formula H2O, charge 0; SMILES O
Right side:
- N-hexadecanoyl-sn-glycero-3-phosphoethanolamine [N-hexadecanoyl-sn-glycero-3-phosphoethanolamine(1−)]: CHEBI:85226; formula C21H43NO7P, charge -1; SMILES CCCCCCCCCCCCCCCC(=O)NCCOP(=O)([O-])OC[C@H](O)CO
- (9Z)-octadecenoate [oleate]: CHEBI:30823; formula C18H33O2, charge -1; SMILES CCCCCCCC/C=C\CCCCCCCC(=O)[O-]
- H(+) [hydron]: CHEBI:15378; formula H, charge 1; SMILES [H+]
Reaction SMILES (left to right): CCCCCCCC/C=C\CCCCCCCC(=O)OC[C@@H](O)COP(=O)([O-])OCCNC(=O)CCCCCCCCCCCCCCC.[H]O[H]>>CCCCCCCCCCCCCCCC(=O)NCCOP(=O)([O-])OC[C@H](O)CO.CCCCCCCC/C=C\CCCCCCCC(=O)[O-].[H+]
Status: approved, chemically balanced.

Enzymes curated in Swiss-Prot (3 proteins, 3 organisms):
- Mus musculus (Mouse): Abhd4, (Lyso)-N-acylphosphatidylethanolamine lipase (Q8VD66; physiological direction left-to-right; experimental; PMID:16818490, PMID:25853435)
- Bos taurus (Bovine): ABHD4, (Lyso)-N-acylphosphatidylethanolamine lipase (Q5EA59; physiological direction left-to-right; by similarity)
- Homo sapiens (Human): ABHD4, (Lyso)-N-acylphosphatidylethanolamine lipase (Q8TB40; physiological direction left-to-right; by similarity)

Literature: PMID:16818490

These participants make up RHEA:45384: N-hexadecanoyl-1-(9Z-octadecenoyl)-sn-glycero-3-phosphoethanolamine + H2O = N-hexadecanoyl-sn-glycero-3-phosphoethanolamine + (9Z)-octadecenoate + H(+)
Specific form of: N,1-diacyl-sn-glycero-3-phosphoethanolamine + H2O = N-acyl-sn-glycero-3-phosphoethanolamine + a fatty acid + H(+) (RHEA:45420)
